Text mining of the figure suggests these Homo sapiens genes: IL33, MYD88, TRAF6, IRAK4

Caption: Interleukin-33 signaling pathway. The colocalization of ST2 and IL-1RAcP clusters their TIR domains, thereby facilitating the recruitment of MyD88, IRAK1, IRAK4, and TRAF6. Subsequently, several signal transduction proteins, such as downstream NF-κB, JNK, p38, and ERK, are activated, leading to inflammation.
Paper: IL-33/ST2 Axis: A Potential Therapeutic Target in Neurodegenerative Diseases. Zexi Jia, et al. Biomolecules. 2023 Oct;13(10). PMC10605306, F1
Pathway figure: Interleukin-33 signaling pathway
